nucleotide diphosphatase (Alkaline-phosphatase-like family protein, At4g29680, UniProt Q9SU83)

Organism: Arabidopsis thaliana
EC: 3.6.1.9

Reactions catalysed:
Uridine triphosphate + Water => Uridine 5'-monophosphate + Pyrophosphate

Transport:
Uridine triphosphate [Cytosol] + Water [Cytosol] => Uridine 5'-monophosphate [Cytosol] + Pyrophosphate [Plant-Type Vacuole]; enzyme in Plant-Type Vacuole